A KEGG ortholog group

## Functional classification
KEGG Orthology (KO) > Brite Hierarchies > Protein families: genetic information processing > Membrane trafficking
Membrane trafficking > SNARE > SNARE associated proteins > Others

The ortholog described above: RUN and SH3 domain-containing protein 1
KEGG ortholog K23283
Symbol: RUSC1, NESCA

## Genes in model organisms
Homo sapiens (human): RUSC1
Mus musculus (house mouse): Rusc1
Rattus norvegicus (rat): Rusc1
Danio rerio (zebrafish): rusc1

## References
Matsuda S et al. Molecular cloning and characterization of a novel human gene (NESCA) which encodes a putative adapter protein containing SH3. Biochim Biophys Acta 1491:321-6 (2000) doi:10.1016/S0167-4781(00)00049-X
